Reaction: Succinyl-Ala-Ala-Val + 4-nitroaniline = Succinyl-Ala-Ala-Val-p-nitroanilide + H2O
Not balanced or not checked.

The same reaction in each source database:
- SABIO-RK: H2O + Succinyl-Ala-Ala-Val-p-nitroanilide = 4-Nitroaniline + Succinyl-Ala-Ala-Val

Names: leukocyte elastase
EC numbers: 3.4.21.37 (leukocyte elastase)
Source identifiers: SABIO-RK 13236
MetaNetX MNXR131871
